Organism: Escherichia coli O1:K1 / APEC

Member: tRNA-cytidine(32) 2-sulfurtransferase, gene ttcA (Ecok1_13010), UniProt A1AAV5, EC 2.8.1.-
  cytidine(32) in tRNA + S-sulfanyl-L-cysteinyl-[cysteine desulfurase] + AH2 + ATP => 2-thiocytidine(32) in tRNA + L-cysteinyl-[cysteine desulfurase] + A + AMP + diphosphate + H(+) [RHEA:57048]
  Cofactors: Mg(2+), [4Fe-4S] cluster
  Location: Cytoplasm
  Evidence for the pathway: by sequence model

Pathway: tRNA modification in Escherichia coli O1:K1 / APEC.
